A biochemical reaction

Equation:
ATP + [L-Glutamate:ammonia ligase (ADP-forming)] <=> Diphosphate + Adenylyl-[L-glutamate:ammonia ligase (ADP-forming)]

Compounds:
* ATP (C00002, C10H16N5O13P3)
* Diphosphate (C00013, H4P2O7)
* [L-Glutamate:ammonia ligase (ADP-forming)] (C01281, C10H10N2O3R2)
* Adenylyl-[L-glutamate:ammonia ligase (ADP-forming)] (C01299, C20H22N7O9PR2)

Substrate-product pairs:
* [L-Glutamate:ammonia ligase (ADP-forming)] / Adenylyl-[L-glutamate:ammonia ligase (ADP-forming)] (RC00151)

The reaction described above: ATP:[L-glutamate:ammonia ligase (ADP-forming)] adenylyltransferase
KEGG reaction R03473

Enzymes:
* [glutamine synthetase] adenylyltransferase (EC 2.7.7.42)

Cross-references:
* RHEA: 18592
